Hematopoietic system
Organism: Homo sapiens
Source: UniProt tissue, tissue

Members (5):
GFRA3, RASGRP1, RASGRP2, ZBTB16, ZNF521